Late endosome
Organism: Homo sapiens
Source: UniProt location, location

Members (50):
ANKRD13A, ANKRD13B, ANKRD13D, ANKRD27, AP1AR, APOA5, ASTN2, ATP7B, BACE1, BLTP3A, CD1E, CLN3, CXCR4, DENND10, DENND10P1, GRIN2B, IFNAR1, INSR, KCMF1, KIDINS220, LDLR, MAGI2, MTM1, OSBPL1A, PIK3C3, PIK3R4, RAB22A, RAB27A, RAB27B, RAB7B, RAB9A, RAPGEF2, RASGEF1B, RUBCN, SMIM22, SQSTM1, TMEM192, TMEM230, TMEM25, UBE2A, UNC13D, UVRAG, VIPAS39, VPS26B, VPS29, VPS35, VPS36, WASH2P, WASHC1, WDR48